Possible Homo sapiens genes, matched automatically to the figure's text: ADM, YME1L1, NFKB1, TLR4, NLRP3, STS, PYCARD, CASP1, CASP2, CASP4, CASP5, CASP6, CASP8, CASP9, CASP10, CASP12, CASP14, CASP3, CASP7, ATP8A2, CTSA, CTSB, CTSC, CTSD, CTSE, CTSF, CTSG, CTSH, CTSK, CTSL, CTSO, CTSS, CTSV, CTSW, CTSZ, IL1A, IL1B, IL18

Caption: Schematic diagram of NLRP3 inflammasome composition and activation after ICH. The NLRP3 inflammasome is a multiprotein complex typically composed of the NLRP3 sensor, the ASC (apoptosis-associated speck-like protein), and the pro-caspase-1 precursor. NLRP3 is a complex multi-domain protein, consisting of three main components: the N-terminal pyrin domain (PYD), the central nucleotide-binding and oligomerization domain (NACHT), and the C-terminal leucine-rich repeat (LRR) region. ASC is a protein containing an N-terminal PYD and a C-terminal caspase recruitment domain (CARD).Pro-caspase-1 consists of two main domains: the CARD and the caspase activation domain. Upon detection of danger signals, the PYD domain of NLRP3 binds to ASC, which in turn recruits caspase-1 through its CARD domain, leading to the assembly of the NLRP3 inflammasome. In the priming signals, Toll-like receptors (TLRs) are capable of recognizing pathogen-associated molecular patterns (PAMPs) and damage-associated molecular patterns (DAMPs), which in turn trigger the nuclear factor kappa B (NF-κB) signaling pathway activation. The activation of NF-κB promotes its translocation to the nucleus, where it binds to DNA, thereby enhancing the transcriptional expression of NLRP3, pro-IL-1β, and pro-IL-18. During the Activation Signals, the NLRP3 inflammasome activation can be initiated by various stimuli, including purinergic P2X7 receptor (P2X7R)-mediated potassium efflux, intracellular calcium influx, reactive oxygen species (ROS) production caused by mitochondrial stress, the secretion of mitochondrial DNA or cardiolipin from mitochondria, and the release of cathepsin B following lysosomal rupture. Activation of the NLRP3 inflammasome promotes the autocatalytic maturation of pro-caspase-1 into active caspase-1, which then cleaves the precursors of IL-1β and IL-18 into their biologically active mature forms. This figure was created by Figdraw
Paper: A new perspective on the regulation of neuroinflammation in intracerebral hemorrhage: mechanisms of NLRP3 inflammasome activation and therapeutic strategies. Kai-long He, et al. Front Immunol. 2025;16(NA). PMC11903264, F1
Pathway figure: NLRP3 inflammasome composition and activation after ICH
